dimerization, AHR/ARNT leads to Increase, DNA methyltransferase expression
Key event relationship 1996, AOP-Wiki
Upstream event: dimerization, AHR/ARNT
Downstream event: Increase, DNA methyltransferase expression

Part of:
- Embryonic Activation of the AHR leading to Reproductive failure, via epigenetic down-regulation of GnRHR (AOP 310)